Gene cluster studied by experiment.
Organism: Serratia marcescens subsp. marcescens
Genome: NZ_HG326223.1, 3032487-3037022
Loci: SMDB11_RS14210-SMDB11_RS14230; 
Evidence: enzyme activity assay
PMID: 29229757+8757722

Genes in order:

SMDB11_RS14205, 1-4 (-): DUF2570 family protein
SMDB11_RS14210, 1-402 (-): transporter, TC 1.E.2.1.11
SMDB11_RS14215, 392-718 (-): transporter, TC 1.E.2.1.11
SMDB11_RS14220, 1012-2511 (+): CAZyme, GH18
SMDB11_RS14225, 2597-3538 (-): transcription factor, HTH_1
SMDB11_RS14230, 3943-4536 (+): CAZyme, AA10

Name of this entry: chitin degradation locus of Serratia marcescens subsp. marcescens (PUL0307).